An enzyme

Reaction:
(1) D-galactaro-1,4-lactone = 5-dehydro-4-deoxy-D-glucarate
(2) D-glucaro-1,4-lactone = 5-dehydro-4-deoxy-D-glucarate

Reactions in KEGG:
D-Galactaro-1,4-lactone <=> 5-Dehydro-4-deoxy-D-glucarate (R10847)
D-Glucaro-1,4-lactone <=> 5-Dehydro-4-deoxy-D-glucarate (R11083)

Substrates:
D-galactaro-1,4-lactone; D-glucaro-1,4-lactone

Products:
5-dehydro-4-deoxy-D-glucarate

Pathways:
Ascorbate and aldarate metabolism (map00053)
Metabolic pathways (map01100)

The enzyme described above: D-galactarolactone cycloisomerase
EC 5.5.1.27
Class: Isomerases > Intramolecular lyases > Intramolecular lyases (only sub-subclass identified to date)
Systematic name: D-galactaro-1,4-lactone lyase (ring-opening)
Also called: GCI

Comment:
The enzyme, characterized from the bacterium Agrobacterium fabrum strain C58, is involved in degradation of D-galacturonate and D-glucuronate. Activity with D-galactaro-1,4-lactone is 4-fold higher than with D-glucaro-1,4-lactone.

Orthologs:
D-galactarolactone cycloisomerase (gci, K18983)

History:
EC 5.5.1.27 created 2015

References:
Andberg M et al. Characterization of a novel Agrobacterium tumefaciens galactarolactone cycloisomerase enzyme for direct conversion of D-galactarolactone to 3-deoxy-2-keto-L-threo-hexarate. J Biol Chem 287:17662-71 (2012) PMID:22493433
Bouvier JT et al. Galactaro delta-lactone isomerase: lactone isomerization by a member of the amidohydrolase superfamily. Biochemistry 53:614-6 (2014) PMID:24450804
